indole-3-glycerol-phosphate lyase
Rhea reaction RHEA:14081

Enzyme classification: EC 4.1.2.8, indole-3-glycerol-phosphate lyase
Equation: (1S,2R)-1-C-(indol-3-yl)glycerol 3-phosphate = indole + D-glyceraldehyde 3-phosphate
Left side:
- (1S,2R)-1-C-(indol-3-yl)glycerol 3-phosphate [(1S,2R)-1-C-(indol-3-yl)glycerol 3-phosphate(2−)]: CHEBI:58866; formula C11H12NO6P, charge -2; SMILES O=P([O-])([O-])OC[C@@H](O)[C@@H](O)c1c[nH]c2ccccc12
Right side:
- indole [1H-indole]: CHEBI:16881; formula C8H7N, charge 0; SMILES c1ccc2[nH]ccc2c1
- D-glyceraldehyde 3-phosphate [D-glyceraldehyde 3-phosphate(2−)]: CHEBI:59776; formula C3H5O6P, charge -2; SMILES O=C[C@H](O)COP(=O)([O-])[O-]
Reaction SMILES (left to right): O=P([O-])([O-])OC[C@@H](O)[C@@H](O)C1=CNC2=C1C=CC=C2>>C1=CC2=C/C=C\C=C\2N1.[H]C(=O)[C@H](O)COP(=O)([O-])[O-]
Status: approved, chemically balanced.
Gene Ontology function: GO:0033984 indole-3-glycerol-phosphate lyase activity
Cross-references: KEGG R02340; EcoCyc RXN0-2381; MetaCyc RXN0-2381
Comment: RHEA:14081 part of RHEA:10532

Enzymes curated in Swiss-Prot (3 proteins, 2 organisms):
- Arabidopsis thaliana (Mouse-ear cress): TRPA1, Tryptophan synthase alpha chain (O22765; experimental; PMID:18844775); TSA1, Tryptophan synthase alpha chain, chloroplastic (Q42529; physiological direction left-to-right; by similarity)
- Zea mays (Maize): BX1, Indole-3-glycerol phosphate lyase, chloroplastic (P42390; physiological direction left-to-right; curator inference; PMID:9235894)

Literature: PMID:16526091, PMID:3053720, PMID:16590328, PMID:10353823
